MNXR157625: Galactolipid galactosyltransferase(20:5(5Z,8Z,11Z,14Z,17Z)/16:0)

Reaction: 1,2-Diacyl-sn-glycerol(16:1(9Z)/16:2(9Z,12Z)) + Digalactosyl-diacylglycerol(20:5(5Z,8Z,11Z,14Z,17Z)/16:0) = 1,2-Diacyl-3-O-galactosyl-sn-glycerol(16:1(9Z)/16:2(9Z,12Z)) + 1,2-Diacyl-3-O-galactosyl-sn-glycerol(20:5(5Z,8Z,11Z,14Z,17Z)/16:0)
Not balanced or not checked.
Compounds:
- 1,2-Diacyl-sn-glycerol(16:1(9Z)/16:2(9Z,12Z)) (MNXM1091521; biggM:12dgr1619Z162n4)
- Digalactosyl-diacylglycerol(20:5(5Z,8Z,11Z,14Z,17Z)/16:0) (MNXM1092844; biggM:dgdg205n3160)
- 1,2-Diacyl-3-O-galactosyl-sn-glycerol(16:1(9Z)/16:2(9Z,12Z)) (MNXM1093367; biggM:mgdg1619Z162n4)
- 1,2-Diacyl-3-O-galactosyl-sn-glycerol(20:5(5Z,8Z,11Z,14Z,17Z)/16:0) (MNXM1093377; biggM:mgdg205n3160)

The same reaction in each source database:
- BiGG GGGT_EPA_PALM_10_h (Galactolipid galactosyltransferase(20:5(5Z,8Z,11Z,14Z,17Z)/16:0)): Digalactosyl-diacylglycerol(20:5(5Z,8Z,11Z,14Z,17Z)/16:0) + 1,2-Diacyl-sn-glycerol(16:1(9Z)/16:2(9Z,12Z)) = 1,2-Diacyl-3-O-galactosyl-sn-glycerol(20:5(5Z,8Z,11Z,14Z,17Z)/16:0) + 1,2-Diacyl-3-O-galactosyl-sn-glycerol(16:1(9Z)/16:2(9Z,12Z))
